sebacic acid
Mus musculus, Comparative Toxicogenomics Database, MeSH C011107

Sebacic acid results in increased activity of protein:
- Nfe2l2 (PMID 30114225)

Sebacic acid results in decreased activity of protein:
- Stat5b (PMID 30114225)

Interactions in context:
- [1-Methyl-3-isobutylxanthine co-treated with butylbenzyl phthalate co-treated with INS protein] results in increased abundance of sebacic acid analog (PMID 26820058)
- [1-Methyl-3-isobutylxanthine co-treated with Dexamethasone co-treated with INS protein] results in increased abundance of sebacic acid analog (PMID 26820058)
